# LYSINE_BIOSYNTHESIS_VI

Organism: Arabidopsis thaliana
Source: PlantGSEA

lysine biosynthesis VI

Genes (15):
AK3, AT3G53580, AK-HSDH II, AT5G21060, AT2G44040, AT3G59890, AK-HSDH I, AT3G14390, DHDPS2, AGD2, AT5G11880, AT1G14810, AK-LYS1, DHDPS1, CARAB-AK-LYS

Collection: other
